Reaction: tRNA pseudouridine (MNXM1101895) = tRNA uridine (MNXM96319)
Mass and charge balanced.
Compounds:
- tRNA pseudouridine (MNXM1101895; keggC:C02764), C19H29N2O21P3*2, charge 0, SMILES [*][C@@H]1O[C@H](COP(=O)(O)O[C@H]2[C@@H](O)[C@H](C3=CNC(=O)NC3=O)O[C@@H]2COP(=O)(O)O[C@H]2[C@@H](O)[C@H]([*])O[C@@H]2COP(=O)(O)O)[C@@H](O)[C@H]1O
- tRNA uridine (MNXM96319; keggC:C00868), C19H29N2O21P3*2, charge 0, SMILES [*][C@@H]1O[C@H](COP(=O)(O)O[C@H]2[C@@H](O)[C@H](N3C=CC(=O)NC3=O)O[C@@H]2COP(=O)(O)O[C@H]2[C@@H](O)[C@H]([*])O[C@@H]2COP(=O)(O)O)[C@@H](O)[C@H]1O

The same reaction in each source database:
- KEGG: tRNA uridine <=> tRNA pseudouridine

Names: tRNA-uridine uracilmutase; tRNA pseudouridine(38-40) synthase
EC numbers: 5.4.99.12 (tRNA pseudouridine(38-40) synthase)
Source identifiers: KEGG R03020
MetaNetX MNXR189141
